Causal activity model. Organism: Danio rerio.

1. activity of bmerb1 [mutant phenotype: PMID 32421859]
   is causally upstream of or within thigmotaxis [mutant phenotype: PMID 32421859]

Gene products: bmerb1

Model: Thigmotaxis enabled by bmerb1 Drer